Pathway figure: Estrogen biosynthesis pathway from cholesterol to estetrol with the enzymes involved
Paper: The Role of Estrogen and Estrogen Receptors in Head and Neck Tumors. Jacqueline-Katrin Kranjčević, et al. Cancers (Basel). 2024 Apr;16(8). PMC11049451, F3
Candidate Homo sapiens genes, from OCR of the figure and alias matching: CYP11A1, CYP17A1, HSD3B2, CYP19A1, CYP3A4

Caption: Schematic representation of the estrogen biosynthesis pathway from cholesterol to estetrol with the enzymes involved. The main synthesis pathway of the most abundant estrogens (estradiol, estrone and estriol) is their production from cholesterol and through the aromatization of androgens. On the other hand, estetrol is synthesized only during pregnancy from estradiol and estriol by fetal liver enzymes 15α and 16α-hydroxylase and it reaches the maternal circulation through the placenta. Created with https://BioRender.com (accessed on 5 January 2024)
